chitobiose N-acetylglucosaminohydrolase
KEGG reaction R00022

Equation
Chitobiose + H2O <=> 2 N-Acetyl-D-glucosamine

Compounds
* H2O (C00001, H2O)
* N-Acetyl-D-glucosamine (C00140, C8H15NO6)
* Chitobiose (C01674, C16H28N2O11)

Substrate-product pairs
* N-Acetyl-D-glucosamine / Chitobiose (RC00049)

Pathways
* Amino sugar and nucleotide sugar metabolism (map00520)
* Metabolic pathways (map01100)

Enzymes
* beta-N-acetylhexosaminidase (EC 3.2.1.52)

Orthologs
* beta-N-acetylhexosaminidase (nagZ, K01207): E. coli nagZ
* hexosaminidase (HEXA_B, K12373): human HEXA, HEXB; Arabidopsis HEXO2, HEXO3, HEXO1

Comment
* Same as: R06141

Cross-references
* RHEA: 30674
